MNXR204182: reaction in the MetaNetX namespace

Reaction: CO2 + R406 + phosphate = Fostamatinib (USAN) + O2
Not balanced or not checked.
Compounds:
- CO2 (MNXM13; chebi:16526), CO2, charge 0, SMILES O=C=O
- R406 (MNXM1583030; vmhM:r406), C28H29FN6O8S, charge 0, SMILES COC1=CC(NC2=NC=C(F)C(N=C3C=CC4=C(N=C(O)C(C)(C)O4)N3)=N2)=CC(OC)=C1OC.O=S(=O)(O)C1=CC=CC=C1
- phosphate (MNXM9; chebi:43474), HO4P, charge -2, SMILES [H]OP(=O)([O-])[O-]
- Fostamatinib (USAN) (MNXM53848; keggD:D09347), C23H26FN6O9P, charge 0, SMILES COC1=CC(NC2=NC=C(F)C(NC3=NC4=C(C=C3)OC(C)(C)C(=O)N4COP(=O)(O)O)=N2)=CC(OC)=C1OC
- O2 (MNXM735438; chebi:15379), O2, charge 0, SMILES O=O

The same reaction in each source database:
- VMH ALKP_R788: O2 + R788 (Fostamatinib) => h + Carbon dioxide + hydrogenphosphate + R406
